mannosylfructose-phosphate phosphatase
Rhea reaction RHEA:26019

Enzyme classification: EC 3.1.3.79, mannosylfructose-phosphate phosphatase
Equation: beta-D-fructofuranosyl alpha-D-mannopyranoside 6(F)-phosphate + H2O = beta-D-fructofuranosyl alpha-D-mannopyranoside + phosphate
Left side:
- beta-D-fructofuranosyl alpha-D-mannopyranoside 6(F)-phosphate [β-D-fructofuranosyl α-D-mannopyranoside 6F-phosphate(2−)]: CHEBI:58870; formula C12H21O14P, charge -2; SMILES O=P([O-])([O-])OC[C@H]1O[C@@](CO)(O[C@H]2O[C@H](CO)[C@@H](O)[C@H](O)[C@@H]2O)[C@@H](O)[C@@H]1O
- H2O [water]: CHEBI:15377; formula H2O, charge 0; SMILES O
Right side:
- beta-D-fructofuranosyl alpha-D-mannopyranoside [β-D-fructofuranosyl α-D-mannopyranoside]: CHEBI:51833; formula C12H22O11, charge 0; SMILES OC[C@H]1O[C@@](CO)(O[C@H]2O[C@H](CO)[C@@H](O)[C@H](O)[C@@H]2O)[C@@H](O)[C@@H]1O
- phosphate [hydrogenphosphate]: CHEBI:43474; formula HO4P, charge -2; SMILES O=P([O-])([O-])O
Reaction SMILES (left to right): O=P([O-])([O-])OC[C@H]1O[C@@](CO)(O[C@H]2O[C@H](CO)[C@@H](O)[C@H](O)[C@@H]2O)[C@@H](O)[C@@H]1O.[H]O[H]>>OC[C@H]1O[C@@](CO)(O[C@H]2O[C@H](CO)[C@@H](O)[C@H](O)[C@@H]2O)[C@@H](O)[C@@H]1O.O=P([O-])([O-])O
Status: approved, chemically balanced.
Cross-references: MetaCyc RXN-9936; KEGG R08982

Enzymes curated in Swiss-Prot (1 proteins, 1 organisms):
- Agrobacterium fabrum (strain C58 / ATCC 33970) (Agrobacterium tumefaciens (strain C58)): mfppA, Mannosylfructose-phosphate phosphatase (A9CK30; experimental; PMID:17728402)

Literature: PMID:17728402
